Curated chemical-gene interactions, Comparative Toxicogenomics Database
Organism: Homo sapiens

Interactions in context:
- 1H-(1,2,4)oxadiazolo(4,3-a)quinoxalin-1-one inhibits the reaction [the compound inhibits the reaction [APP protein results in decreased phosphorylation of CREB1 protein]] (PMID 18001288)
- 2-(2-amino-3-methoxyphenyl)-4H-1-benzopyran-4-one inhibits the reaction [the compound inhibits the reaction [APP protein results in decreased phosphorylation of CREB1 protein]] (PMID 18001288)
- the compound inhibits the reaction [APP protein results in decreased phosphorylation of CREB1 protein] (PMID 18001288)
- KT 5823 inhibits the reaction [the compound inhibits the reaction [APP protein results in decreased phosphorylation of CREB1 protein]] (PMID 18001288)
- [Quercetin co-treated with kaempferol co-treated with 3-methylquercetin co-treated with ginkgolide A co-treated with ginkgolide B co-treated with the compound co-treated with ginkgolide J co-treated with bilobalide] affects the activity of CYP1A1 protein (PMID 21329749)
- [Quercetin co-treated with kaempferol co-treated with 3-methylquercetin co-treated with ginkgolide A co-treated with ginkgolide B co-treated with the compound co-treated with ginkgolide J co-treated with bilobalide] inhibits the reaction [Benzo(a)pyrene results in increased activity of CYP1A1 protein] (PMID 21329749)
- [Quercetin co-treated with kaempferol co-treated with 3-methylquercetin co-treated with ginkgolide A co-treated with ginkgolide B co-treated with the compound co-treated with ginkgolide J co-treated with bilobalide] inhibits the reaction [Tetrachlorodibenzodioxin results in increased activity of CYP1A1 protein] (PMID 21329749)

Compound: ginkgolide C (MeSH C058295)
